Organism: Bos taurus
Type: enzyme
Specific function: Adapter protein implicated in the regulation of a large spectrum of both general and specialized signaling pathways (PubMed:7931346). Binds to a large number of partners, usually by recognition of a phosphoserine or phosphothreonine motif (PubMed:7931346). Binding generally results in the modulation of the activity of the binding partner (PubMed:7931346). Positively regulates phosphorylated protein HSF1 nuclear export to the cytoplasm (By similarity).

Associated metabolites
Phosphoserine; DL-O-Phosphoserine; O-Phosphothreonine

Protein: 14-3-3 protein epsilon (gene YWHAE, UniProt P62261, BMDBP01420)